20alpha-hydroxy-5beta-pregnan-3-one + NADPH + H(+) = 3alpha,20alpha-dihydroxy-5beta-pregnane + NADP(+)
Rhea reaction RHEA:84183

Left side:
- 20alpha-hydroxy-5beta-pregnan-3-one [5β-pregnan-20α-ol-3-one]: CHEBI:78666; formula C21H34O2, charge 0; SMILES C[C@H](O)[C@H]1CC[C@H]2[C@@H]3CC[C@@H]4CC(=O)CC[C@]4(C)[C@H]3CC[C@]12C
- NADPH [NADPH(4−)]: CHEBI:57783; formula C21H26N7O17P3, charge -4; SMILES NC(=O)C1=CN([C@@H]2O[C@H](COP(=O)([O-])OP(=O)([O-])OC[C@H]3O[C@@H](n4cnc5c(N)ncnc54)[C@H](OP(=O)([O-])[O-])[C@@H]3O)[C@@H](O)[C@H]2O)C=CC1
- H(+) [hydron]: CHEBI:15378; formula H, charge 1; SMILES [H+]
Right side:
- 3alpha,20alpha-dihydroxy-5beta-pregnane [Pregnanediol]: CHEBI:8387; formula C21H36O2, charge 0; SMILES C[C@H](O)[C@H]1CC[C@H]2[C@@H]3CC[C@@H]4C[C@H](O)CC[C@]4(C)[C@H]3CC[C@]12C
- NADP(+) [NADP(3−)]: CHEBI:58349; formula C21H25N7O17P3, charge -3; SMILES NC(=O)c1ccc[n+]([C@@H]2O[C@H](COP(=O)([O-])OP(=O)([O-])OC[C@H]3O[C@@H](n4cnc5c(N)ncnc54)[C@H](OP(=O)([O-])[O-])[C@@H]3O)[C@@H](O)[C@H]2O)c1
Reaction SMILES (left to right): [H][C@]12CC[C@]3([H])[C@]([H])(CC[C@@]4(C)[C@@]3([H])CC[C@]4([H])[C@H](C)O)[C@@]1(C)CCC(=O)C2.NC(=O)C1=CN([C@@H]2O[C@H](COP(=O)([O-])OP(=O)([O-])OC[C@H]3O[C@@H](N4C=NC5=C4N=CN=C5N)[C@H](OP(=O)([O-])[O-])[C@@H]3O)[C@@H](O)[C@H]2O)C=CC1.[H+]>>[H][C@]12CC[C@]3([H])[C@]([H])(CC[C@@]4(C)[C@@]3([H])CC[C@]4([H])[C@H](C)O)[C@@]1(C)CC[C@@H](O)C2.NC(=O)C1=CC=C[N+]([C@@H]2O[C@H](COP(=O)([O-])OP(=O)([O-])OC[C@H]3O[C@@H](N4C=NC5=C4N=CN=C5N)[C@H](OP(=O)([O-])[O-])[C@@H]3O)[C@@H](O)[C@H]2O)=C1
Status: approved, chemically balanced.

Enzymes curated in Swiss-Prot (9 proteins, 5 organisms):
- Homo sapiens (Human): AKR1C4, Aldo-keto reductase family 1 member C4 (P17516; physiological direction left-to-right; experimental; PMID:12604236); AKR1C2, Aldo-keto reductase family 1 member C2 (P52895; physiological direction left-to-right; experimental; PMID:12604236, PMID:9716498); AKR1C1, Aldo-keto reductase family 1 member C1 (Q04828; physiological direction left-to-right; experimental; PMID:12604236)
- Bos taurus (Bovine): AKR1C4, Aldo-keto reductase family 1 member C4 (P52898; physiological direction left-to-right; by similarity)
- Macaca fascicularis (Crab-eating macaque) (Cynomolgus monkey): AKR1C4, Aldo-keto reductase family 1 member C4 (Q95JH5; physiological direction left-to-right; by similarity); AKR1C1, Aldo-keto reductase family 1 member C1 (Q95JH7; physiological direction left-to-right; by similarity)
- Macaca fuscata fuscata (Japanese macaque): AKR1C4, Aldo-keto reductase family 1 member C4 (Q95JH4; physiological direction left-to-right; by similarity); AKR1C1, Aldo-keto reductase family 1 member C1 (Q95JH6; physiological direction left-to-right; by similarity)
- Pongo abelii (Sumatran orangutan) (Pongo pygmaeus abelii): AKR1C1, Aldo-keto reductase family 1 member C1 (Q5REQ0; physiological direction left-to-right; by similarity)

Literature: PMID:12604236
